MNXR172449: reaction in the MetaNetX namespace

Reaction: Hydroperoxyeicosadienoic acid (MNXM1099916) = (11Z,14Z)-eicosadienoate (MNXM1106188) + O2 (MNXM735438)
Not balanced or not checked.
Compounds:
- Hydroperoxyeicosadienoic acid (MNXM1099916; sabiorkM:30474)
- (11Z,14Z)-eicosadienoate (MNXM1106188; chebi:77220), C20H35O2, charge -1, SMILES CCCCC/C=C\C/C=C\CCCCCCCCCC(=O)[O-]
- O2 (MNXM735438; chebi:15379), O2, charge 0, SMILES O=O
EC numbers: 1.13.11

The same reaction in each source database:
- SABIO-RK 14609: O2 + Dihomolinoleate = Hydroperoxyeicosadienoic acid
